Glycerophospholipid metabolism in Methanocaldococcus jannaschii (strain ATCC 43067 / DSM 2661 / JAL-1 / JCM 10045 / NBRC 100440) (Methanococcus jannaschii)

Class: Membrane lipid metabolism

Member: Digeranylgeranylglyceryl phosphate synthase, gene MJ0279, UniProt Q57727, EC 2.5.1.42
  sn-3-O-(geranylgeranyl)glycerol 1-phosphate + (2E,6E,10E)-geranylgeranyl diphosphate = 2,3-bis-O-(geranylgeranyl)-sn-glycerol 1-phosphate + diphosphate [RHEA:18109]
  Cofactors: Mg(2+)
  Location: Cell membrane; Multi-pass membrane protein
  Function: Prenyltransferase that catalyzes the transfer of the geranylgeranyl moiety of geranylgeranyl diphosphate (GGPP) to the C2 hydroxyl of (S)-3-O-geranylgeranylglyceryl phosphate (GGGP). This reaction is the second ether-bond-formation step in the biosynthesis of archaeal membrane lipids.
  Evidence for the pathway: by sequence model
Member: Digeranylgeranylglycerophospholipid reductase, gene MJ0532, UniProt Q57952, EC 1.3.-.-
  a 2,3-bis-O-(geranylgeranyl)-sn-glycerol 1-phospholipid + 8 AH2 => a 2,3-bis-O-phytanyl-sn-glycerol 1-phospholipid + 8 A [RHEA:64376]
  2,3-bis-O-(geranylgeranyl)-sn-glycerol 1-phosphate + 8 AH2 => 2,3-bis-O-(phytanyl)-sn-glycerol 1-phosphate + 8 A [RHEA:64368]
  CDP-2,3-bis-O-(geranylgeranyl)-sn-glycerol + 8 AH2 => CDP-2,3-bis-O-(phytanyl)-sn-glycerol + 8 A [RHEA:84207]
  archaetidylserine + 8 AH2 => 2,3-bis-O-phytanyl-sn-glycero-3-phospho-L-serine + 8 A [RHEA:84215]
  Cofactors: FAD
  Function: Is involved in the reduction of 2,3-digeranylgeranylglycerophospholipids (unsaturated archaeols) into 2,3-diphytanylglycerophospholipids (saturated archaeols) in the biosynthesis of archaeal membrane lipids. Catalyzes the formation of archaetidic acid (2,3-di-O-phytanyl-sn-glyceryl phosphate) from 2,3-di-O-geranylgeranylglyceryl phosphate (DGGGP) via the hydrogenation of each double bond of the isoprenoid chains. Is also probably able to reduce double bonds of geranyl groups in CDP-2,3-bis-O-(geranylgeranyl)-sn-glycerol and archaetidylserine, thus acting at various stages in the biosynthesis of archaeal membrane lipids.
  Evidence for the pathway: by sequence model
Member: Geranylgeranylglyceryl phosphate synthase, gene MJ1250, UniProt Q58647, EC 2.5.1.41
  sn-glycerol 1-phosphate + (2E,6E,10E)-geranylgeranyl diphosphate = sn-3-O-(geranylgeranyl)glycerol 1-phosphate + diphosphate [RHEA:23404]
  Cofactors: Mg(2+)
  Location: Cytoplasm
  Evidence for the pathway: by sequence model
Member: CDP-archaeol synthase, gene carS (MJ1600), UniProt Q58995, EC 2.7.7.67
  2,3-bis-O-(geranylgeranyl)-sn-glycerol 1-phosphate + CTP + H(+) = CDP-2,3-bis-O-(geranylgeranyl)-sn-glycerol + diphosphate [RHEA:25690]
  Cofactors: Mg(2+)
  Location: Cell membrane; Multi-pass membrane protein
  Function: Catalyzes the formation of CDP-2,3-bis-(O-geranylgeranyl)-sn-glycerol (CDP-archaeol) from 2,3-bis-(O-geranylgeranyl)-sn-glycerol 1-phosphate (DGGGP) and CTP. This reaction is the third ether-bond-formation step in the biosynthesis of archaeal membrane lipids.
  Evidence for the pathway: by sequence model
Member: Glycerol-1-phosphate dehydrogenase [NAD(P)+], gene egsA (MJ0712), UniProt Q58122, EC 1.1.1.261
  sn-glycerol 1-phosphate + NAD(+) = dihydroxyacetone phosphate + NADH + H(+) [RHEA:21412]
  sn-glycerol 1-phosphate + NADP(+) = dihydroxyacetone phosphate + NADPH + H(+) [RHEA:21416]
  Cofactors: Zn(2+)
  Location: Cytoplasm
  Function: Catalyzes the NAD(P)H-dependent reduction of dihydroxyacetonephosphate (DHAP or glycerone phosphate) to glycerol 1-phosphate (G1P). The G1P thus generated is used as the glycerophosphate backbone of phospholipids in the cellular membranes of Archaea.
  Evidence for the pathway: by sequence model
